# Tachyarrhythmia
Organism: Homo sapiens
Source: DisGeNet, disease

Members (18):
- AHR, BCHE, DRD2, GAL, GCG, GNAS, GNRH1, HTR4, INS, KNG1, LEP, LHB, RYR2, SCT, TNF, TRH, VAV3, VIP